Reaction class: C1b-C1x:O2b+*-*+C1z:C1y-C5x; C1y-C5x:*-*:C1b+C1y+O2x-C1x+C1y+O5x; C1z-C1z:O2x+*-*+C1x:C1b+C1y+O1a-C1b+C1y+O1a; O2x-O5x:C1z-*:C1y-C5x
KEGG reaction class RC03308 (atom-type changes at the reaction centre, the different atoms and the matched atoms)

## Substrate-product pairs
  2-epi-5-epi-Valiolone / alpha-D-Sedoheptulopyranose 7-phosphate

## Reactions
  alpha-D-Sedoheptulopyranose 7-phosphate <=> 2-epi-5-epi-Valiolone + Orthophosphate (R10937)

## Pathways
  Acarbose and validamycin biosynthesis (rn00525)
  Metabolic pathways (rn01100)
  Biosynthesis of secondary metabolites (rn01110)

## Orthologs
  2-epi-5-epi-valiolone synthase [EC:4.2.3.152] (K19969)
